Organism: Mus musculus

Ligands in cell-cell communication lists:
1. Gnai2 (Guanine nucleotide-binding protein G(i) subunit alpha-2): listed by Baccin 2020, Cain 2020, LIANA mouse consensus, OmniPath ligrecextra, Skelly 2018; inhibition; membrane ligand; curators' verdict: not expressed; PMID 2121366, 19703466, 8327893
2. Gnas (Protein ALEX): listed by Cain 2020, LIANA mouse consensus, OmniPath ligrecextra, Skelly 2018; stimulation; PMID 210183, 17652154, 6935665, 21406690, 9228084, 32196115, 2022671

Receptor: Adcy1
Protein name: Adenylate cyclase type 1